Ortholog: protein-glucosylgalactosylhydroxylysine glucosidase
KEGG ortholog K22078
Symbol: PGGHG, ATHL1
EC: 3.2.1.107

## Functional classification
KEGG Orthology (KO) > Not Included in Pathway or Brite > Unclassified: metabolism > Enzymes with EC numbers
Enzymes > 3. Hydrolases > 3.2  Glycosylases > 3.2.1  Glycosidases, i.e. enzymes that hydrolyse O- and S-glycosyl compounds > 3.2.1.107  protein-glucosylgalactosylhydroxylysine glucosidase

## Genes in model organisms
Homo sapiens (human): PGGHG
Mus musculus (house mouse): Pgghg
Drosophila melanogaster (fruit fly): CG16965
Rattus norvegicus (rat): Pgghg
Danio rerio (zebrafish): pgghg

## Cross-references
GO: 0047402
CAZy: GH65

## References
Hamazaki H and Hamazaki MH. Catalytic site of human protein-glucosylgalactosylhydroxylysine glucosidase: Three crucial carboxyl residues were determined by cloning and site-directed mutagenesis. Biochem Biophys Res Commun 469:357-62 (2016) doi:10.1016/j.bbrc.2015.12.005
